MIR384 (Homo sapiens): relations recorded in Comparative Toxicogenomics Database
This database curates links between chemicals and genes. Its gene-to-gene pairs are inferred by rule, often only because both genes are linked to the same chemical, so the cited papers may not show a direct effect.

MIR384 changes the state of ATF4 [PMID 26864693]; ERN1 [PMID 26864693]; PTK2 [PMID 26864693].
MIR384 controls expression of DDIT3 [PMID 26864693]; HSPA5 [PMID 26864693]; XBP1 [PMID 26864693].
MIR384 is affected by rotenone [PMID 26864693].